atoh1c (ZFIN:ZDB-GENE-090805-1)
GO-CAM causal activity model. Organism: Danio rerio.

Annotated activities:
- atoh1c acts causally upstream of or within cerebellar granule cell differentiation [PMID 29548943]